Candidate Homo sapiens genes, from OCR of the figure and alias matching: RIPK1, TRADD, TAB2, TAB3, TRAF2, CYLD, OTUB1, RELB

Caption: A simplified canonical NF-κB signaling pathway with its many deubiquitinating regulators and the molecular targets of those enzymes. Only a handful of all possible interactions between deubiquitinating enzymes (DUBs) and NF-κB pathway components are currently known and an even lesser amount of all the possible interactions are displayed here. (A) Canonical signaling in the NF-κB pathway consists of various receptors, where the signal is transduced through a cross-linked network of protein complexes and reaches the NF-κB heterodimeric subunits sequestrated in the cytosol. The signal from TNFα assembles the RIPK1 complex at the site of its binding with the receptor, which directs TAK1 to phosphorylate the IKK complex. In consequence, the IKK complex phosphorylates the inhibitor unit of sequestrated NF-κB proteins, which marks it for proteasomal degradation. After the proteolysis, the activated NF-κB heterodimer translocates to the nucleus and induces the transcription of target genes. Ubiquitin poly-chains, anchored by several amino acid residues (M1, K48 and K63, respectively, which, for the sake of the reading coherency, were not distinguished in this figure) to target proteins, fill a multitude of different roles: they create linkages and bridges between components and mark them for degradation or create additional signals. DUBs: A20 and CYLD are the key deubiquitinating regulators that not only remove ubiquitin chains from targets, but also bind to them. In addition, OTUB1’s novel role as an NF-κB inhibitor in the non-canonical pathway (not shown here). (B) Several Ub interactions of DUBs and the NF-κB effectors. A20 binds to M1-linked bridges between RIPK1 and NEMO, prohibiting other Ub-binding proteins from attachment and sequestrating the NF-κB-inducing signal. It also removes Ub chains from IκBα, thus disallowing its degradation and it replaces the Ub chain (from K63 to K48) on RIPK1, thus marking it for degradation. In addition, there is CYLD that competes with A20 on NEMO or RIPK1 degradation and affects several signaling components. Lastly, OTUB1 stabilizes p100, a progenitor protein of p52, which inhibits proteolytic degradation of p100 to 52, thus sequestrating the signal in the non-canonical NF-κB pathway. Based on [,,,]. Legend: black arrow—indicates non-antagonistic interaction or the direction of signal transduction in (A) or only points out the target protein in (B), red arrow—indicates antagonistic or competitive interaction, red arrow with a blunt end—indicates inhibition in (A,B), thunder-like symbol—indicates deubiquitination in (B). A20—tumor necrosis factor, alpha-induced protein 3, cIAP1/2—cellular inhibitor of apoptosis protein-1/2, CYLD—cylindromatosis tumor suppressor protein, IKK1/2—inhibitor of nuclear factor kappa B kinase alpha/beta, IKK1/2—inhibitor of nuclear factor kappa B kinase complex, IκBα—inhibitor of nuclear factor kappa B alpha, LUBAC—linear Ub chain assembly complex, NEMO—inhibitor of nuclear factor kappa-B kinase subunit gamma, NF-κB—nuclear factor kappa-light-chain-enhancer of activated B cells, OTUB1—ubiquitin thioesterase otubain-1, P—an indication of a protein-specific phosphorylation, p50—nuclear factor NF-kappa-B p105 subunit, p52—nuclear factor NF-kappa-B p100 subunit, p65 (RelA)—v-rel avian reticuloendotheliosis viral oncogene homolog A, RelB—v-rel avian reticuloendotheliosis viral oncogene homolog B, RIPK1—receptor-interacting Ser-Thr protein kinase 1, TAB2/3—TGF-beta-activated kinase 1, TAK1—mitogen-activated protein kinase kinase kinase 7, TNFR1—TNF receptor 1, TNFα—tumor necrosis factor α, TRADD—tumor necrosis factor receptor type 1-associated DEATH domain protein, TRAF2/5—TNF receptor-associated factor 2 and 5, Ub—ubiquitin.
Paper: The Impact of Acute or Chronic Alcohol Intake on the NF-κB Signaling Pathway in Alcohol-Related Liver Disease. Aleksander J. Nowak, et al. Int J Mol Sci. 2020 Dec;21(24):9407. PMC7764163, F2
Pathway figure: Simplified canonical NFKB signaling pathway with its many deubiquitinating regulators and the molecular targets of those enzymes
